Organism: Homo sapiens
Source: UniProt family, family

Members (7):
1. IL4I1, KDM1A, KDM1B, MAOA, MAOB, PAOX, SMOX

Category: Flavin monoamine oxidase